Pathway figure: DJ-1 suppresses ferroptosis through preserving the activity of S-adenosyl homocysteine hydrolase
Paper: DJ-1 suppresses ferroptosis through preserving the activity of S-adenosyl homocysteine hydrolase. Ji Cao, et al. Nat Commun. 2020;11:1251. PMC7060199, F8

Caption: There are two routes to generate the intracellular cysteine in cells: one is the cystine import though SLC7A11 and the other one is the transsulfuration pathway. Under basal conditions, the cystine import plays the dominate role in the GSH precursor cysteine generation. When the cystine import is blocked by erastin, the DJ-1 preserved transsulfuration pathway still could provide essential cysteine synthesis (refer to DJ-1 high with ferroptotic stress). DJ-1 depletion can markedly inhibit GSH levels only when the cystine import is blocked (refer to DJ-1 low with ferroptotic stress). The DJ-1 KD distinctly decreases Hcy levels by impairing SAHH activity via enhancing its interaction with AHCYL1. Decreased level of Hcy subsequently causes the depletion of GSH and eventually enhances ferroptotic cell death.
